(4Z,7Z,10Z,13Z,16Z)-docosapentaenoate biosynthesis (6-desaturase) (MetaCyc pathway; reactions matched in BKMS-react)

1. (9Z,12Z,15Z,18Z)-Tetracosatetraenoyl-CoA + 2 Ferrocytochrome b5 + Oxygen + 2 H+ <=> (6Z,9Z,12Z,15Z,18Z)-Tetracosapentaenoyl-CoA + 2 Ferricytochrome b5 + 2 H2O
   enzyme: acyl-CoA 6-desaturase (EC 1.14.19.3) [Homo sapiens FADS2; Mus musculus Fads2]
   note: natural substrates, protein
   ids: MetaCyc RXN-17112
2. (9Z,12Z,15Z,18Z)-tetracosatetraenoyl-CoA + NADP+ = (2E,9Z,12Z,15Z,18Z)-tetracosapentaenoyl-CoA + NADPH + H+
   enzyme: very-long-chain enoyl-CoA reductase (EC 1.3.1.93) [Homo sapiens TECR; Mus musculus Tecr; Saccharomyces cerevisiae S288C TSC13; Arabidopsis thaliana ECR]
   note: natural substrates
   ids: MetaCyc RXN-17111
3. (6Z,9Z,12Z,15Z,18Z)-Tetracosapentaenoyl-CoA + Oxygen <=> (2E,6Z,9Z,12Z,15Z,18Z)-Tetracosahexaenoyl-CoA + Hydrogen peroxide
   enzyme: acyl-CoA oxidase (EC 1.3.3.6) [Homo sapiens ACOX1, ACOX2, ACOX3; Mus musculus Acox1, Acox2, Acox3; Saccharomyces cerevisiae S288C POX1; Arabidopsis thaliana ACX1.2, ACX3.2, ACX1, ACX2, ACX3, ACX4, At3g06690]
   note: natural substrates
   ids: KEGG R07950; MetaCyc RXN-17113
4. (4Z,7Z,10Z,13Z,16Z)-Docosapentaenoyl-CoA + Acetyl-CoA <=> CoA + (6Z,9Z,12Z,15Z,18Z)-3-Oxotetracosapentaenoyl-CoA
   enzyme: acetyl-CoA C-acyltransferase (EC 2.3.1.16) [Homo sapiens HADHB, SCP2, ACAA1, ACAA2; Mus musculus Hadhb, Scp2, Acaa1a, Acaa1b, Acaa2; Saccharomyces cerevisiae S288C POT1; Escherichia coli K-12 fadA, fadI; Arabidopsis thaliana KAT1, PED1, KAT5; Bacillus subtilis subsp. subtilis str. 168 fadA]; propanoyl-CoA C-acyltransferase (EC 2.3.1.176) [Homo sapiens SCP2; Mus musculus Scp2]
   note: natural substrates
   ids: KEGG R07953; MetaCyc RXN-17116
5. malonyl-CoA + arachidonoyl-CoA + H+ = (7Z,10Z,13Z,16Z)-3-oxodocosatetraenoyl-CoA + coenzyme A + CO2
   enzyme:  (EC 2.3.1)
   note: natural substrates
   ids: MetaCyc RXN-16079
6. malonyl-CoA + adrenoyl-CoA + H+ = (9Z,12Z,15Z,18Z)-3-oxotetracosatetraenoyl-CoA + coenzyme A + CO2
   enzyme:  (EC 2.3.1)
   note: natural substrates
   ids: MetaCyc RXN-16081
7. adrenoyl-CoA + NADP+ = (2E,7Z,10Z,13Z,16Z)-docosapentaenoyl-CoA + NADPH + H+
   enzyme: very-long-chain enoyl-CoA reductase (EC 1.3.1.93) [Homo sapiens TECR; Mus musculus Tecr; Saccharomyces cerevisiae S288C TSC13; Arabidopsis thaliana ECR]
   note: natural substrates
   ids: MetaCyc RXN-16114
8. (3R,7Z,10Z,13Z,16Z)-3-hydroxydocosatetraenoyl-CoA + NADP+ = (7Z,10Z,13Z,16Z)-3-oxodocosatetraenoyl-CoA + NADPH + H+
   enzyme: very-long-chain 3-oxoacyl-CoA reductase (EC 1.1.1.330) [Homo sapiens HSD17B12; Mus musculus Hsd17b12; Saccharomyces cerevisiae S288C IFA38; Arabidopsis thaliana KCR1]
   note: natural substrates
   ids: MetaCyc RXN-16112
9. (3R,7Z,10Z,13Z,16Z)-3-hydroxydocosatetraenoyl-CoA = (2E,7Z,10Z,13Z,16Z)-docosapentaenoyl-CoA + H2O
   enzyme: very-long-chain (3R)-3-hydroxyacyl-CoA dehydratase (EC 4.2.1.134) [Homo sapiens HACD1, HACD2, HACD3, HACD4; Mus musculus Hacd1, Hacd2, Hacd3, Hacd4; Saccharomyces cerevisiae S288C PHS1; Arabidopsis thaliana PAS2]
   note: natural substrates
   ids: MetaCyc RXN-16113
10. (3R,9Z,12Z,15Z,18Z)-3-hydroxytetracosatetraenoyl-CoA + NADP+ = (9Z,12Z,15Z,18Z)-3-oxotetracosatetraenoyl-CoA + NADPH + H+
   enzyme: very-long-chain 3-oxoacyl-CoA reductase (EC 1.1.1.330) [Homo sapiens HSD17B12; Mus musculus Hsd17b12; Saccharomyces cerevisiae S288C IFA38; Arabidopsis thaliana KCR1]
   note: natural substrates
   ids: MetaCyc RXN-17109
11. (3R,9Z,12Z,15Z,18Z)-3-hydroxytetracosatetraenoyl-CoA = (2E,9Z,12Z,15Z,18Z)-tetracosapentaenoyl-CoA + H2O
   enzyme: very-long-chain (3R)-3-hydroxyacyl-CoA dehydratase (EC 4.2.1.134) [Homo sapiens HACD1, HACD2, HACD3, HACD4; Mus musculus Hacd1, Hacd2, Hacd3, Hacd4; Saccharomyces cerevisiae S288C PHS1; Arabidopsis thaliana PAS2]
   note: natural substrates
   ids: MetaCyc RXN-17110
12. (3S,6Z,9Z,12Z,15Z,18Z)-3-hydroxytetracosapentaenoyl-CoA = (2E,6Z,9Z,12Z,15Z,18Z)-tetracosahexaenoyl-CoA + H2O
   enzyme: enoyl-CoA hydratase (EC 4.2.1.17) [Homo sapiens HADHA, ECHS1, EHHADH; Mus musculus Hadha, Echs1, Ehhadh; Escherichia coli K-12 fadB, fadJ, paaF; Arabidopsis thaliana AIM1, ECHIA, At4g16800, MFP2; Bacillus subtilis subsp. subtilis str. 168 fadB]
   note: natural substrates
   ids: MetaCyc RXN-17114
13. (3S,6Z,9Z,12Z,15Z,18Z)-3-hydroxytetracosapentaenoyl-CoA + NAD+ = (6Z,9Z,12Z,15Z,18Z)-3-oxotetracosapentaenoyl-CoA + NADH + H+
   enzyme:  (EC 1.1.1)
   note: natural substrates
   ids: MetaCyc RXN-17115
Gene names in square brackets are Swiss-Prot proteins with that EC number.